MNXR175153: xenobiotic-transporting ATPase

Reaction: H(+) (MNXM1) [side 1] + ADP (MNXM40333) [side 1] + kanamycin B (MNXM4629) [side 2] + phosphate (MNXM9) [side 1] = ATP (MNXM3) [side 1] + kanamycin B (MNXM4629) [side 1] + H2O (WATER) [side 1]
Mass and charge balanced. Transport between compartments.
Compounds:
- H(+) (MNXM1; mnx:PROTON), H, charge 1, SMILES [H+]
- ADP (MNXM40333; chebi:456216), C10H12N5O10P2, charge -3, SMILES NC1=NC=NC2=C1N=CN2[C@@H]1O[C@H](COP(=O)([O-])OP(=O)([O-])[O-])[C@@H](O)[C@H]1O
- kanamycin B (MNXM4629; chebi:58549), C18H42N5O10, charge 5, SMILES [NH3+]C[C@H]1O[C@H](O[C@H]2[C@H](O)[C@@H](O[C@H]3O[C@H](CO)[C@@H](O)[C@H]([NH3+])[C@H]3O)[C@H]([NH3+])C[C@@H]2[NH3+])[C@H]([NH3+])[C@@H](O)[C@@H]1O
- phosphate (MNXM9; chebi:43474), HO4P, charge -2, SMILES [H]OP(=O)([O-])[O-]
- ATP (MNXM3; chebi:30616), C10H12N5O13P3, charge -4, SMILES NC1=NC=NC2=C1N=CN2[C@@H]1O[C@H](COP(=O)([O-])OP(=O)([O-])OP(=O)([O-])[O-])[C@@H](O)[C@H]1O
- H2O (WATER; mnx:WATER), H2O, charge 0, SMILES [H]O[H]
EC numbers: 3.6.3.44 (Transferred entry: 7.6.2.2)

The same reaction in each source database:
- ModelSEED rxn18851 (xenobiotic-transporting ATPase; 3.6.3.44-RXN.ce.metaexp.CPD-4822_CPD-4822; ATP phosphohydrolase (steroid-exporting); ATP phosphohydrolase (xenobiotic-exporting); MDR protein; P-glycoprotein; PDR protein; multidrug-resistance protein; pleiotropic-drug-resistance protein; steroid-transporting ATPase): H2O [inside] + ATP [inside] + Bekanamycin [inside] = ADP [inside] + Phosphate [inside] + H+ [inside] + Bekanamycin [outside]
